diacylglyceryl-N,N,N-trimethylhomoserine biosynthesis

2 reactions in ModelSEED biochemistry, ordered through shared intermediates.

1. RXN-12347.c (rxn22792): S-Adenosyl-L-methionine + 1,2-Diacyl-sn-glycerol <=> H+ + 5-Methylthioadenosine + Diacylglycerolhomoserines
2. RXN-12348.c (rxn22794): 3 S-Adenosyl-L-methionine + Diacylglycerolhomoserines <=> 3 S-Adenosyl-homocysteine + 3 H+ + Diacylglycerol-NNN-trimethylhomoserines. EC 2.1.1.M42

Classes: Fatty Acid and Lipid Biosynthesis; Secondary Metabolite Biosynthesis